CD3G (CD3g molecule, gamma (CD3-TCR complex))
Signalling relations curated in SPIKE. Organism: Homo sapiens.

- Interacts with: CD3E [PMID 2138083]